stigma estolide biosynthesis (MetaCyc pathway)

8 reactions in ModelSEED biochemistry, ordered through shared intermediates.

1. 2 NADPH + O2 + Oleate => H2O + 2 NADP + 18-Hydroxyoleate
  RXN-1063.c, rxn20987; EC 1.14.13.-
2. O2 + cis-octadec-9-enoyl-coa + Reduced flavin <=> H2O + H+ + Flavin + (9Z)-18-hydroxyoctadec-9-enoyl-CoA
  oleate omega-hydroxylase, rxn42031; EC 1.14.14.129
3. Glycerol-3-phosphate + (9Z)-18-hydroxyoctadec-9-enoyl-CoA <=> CoA + 1-(18-hydroxyoleoyl)-2-lyso-phosphatidate
  unnamed reaction, rxn45107; dG'0 0.2 +/- 0.6 kcal/mol (eQuilibrator)
4. 18-hydroxylinoleoyl-CoA + 1-(18-hydroxyoleoyl)-2-lyso-phosphatidate <=> CoA + 1-[18-hydroxyoeoyl]-2-[18-hydroxy-lioleoyl]-sn-glycerol 3-phosphate
  unnamed reaction, rxn44264; dG'0 -0.3 +/- 0.6 kcal/mol (eQuilibrator)
5. H2O + 1-[18-hydroxyoeoyl]-2-[18-hydroxy-lioleoyl]-sn-glycerol 3-phosphate => Phosphate + 1-[18-hydroxyoeoyl]-2-[18-hydroxy-linoleoyl]-sn-glycerol
  unnamed reaction, rxn43836; dG'0 -3.7 +/- 0.3 kcal/mol (eQuilibrator)
6. 1-[18-hydroxyoeoyl]-2-[18-hydroxy-linoleoyl]-sn-glycerol + (9Z)-18-hydroxyoctadec-9-enoyl-CoA <=> CoA + tri-acyl estolide
  unnamed reaction, rxn47782; dG'0 -1.3 +/- 0.6 kcal/mol (eQuilibrator)
7. 18-hydroxylinoleoyl-CoA + tri-acyl estolide <=> CoA + estolide
  unnamed reaction, rxn41407; dG'0 -1.3 +/- 0.6 kcal/mol (eQuilibrator)
8. O2 + Linoleoyl-CoA + Reduced flavin <=> H2O + H+ + Flavin + 18-hydroxylinoleoyl-CoA
  unnamed reaction, rxn46849

Classes: Fatty Acid and Lipid Biosynthesis